Glycogen phosphorylase (glgP, PA2144)

Organism: Pseudomonas aeruginosa PAO1
General function: Involved in phosphorylase activity
Specific function: Phosphorylase is an important allosteric enzyme in carbohydrate metabolism. Enzymes from different sources differ in their regulatory mechanisms and in their natural substrates. However, all known phosphorylases share catalytic and structural properties

Reactions
Glycogen + Phosphate => Alpha-D-glucose 1-phosphate + Dextrin
1-4-alpha-D-Glucan + phosphate => 1-4-alpha-D-Glucan + α-D-glucopyranose 1-phosphate
a glycogen + phosphate => an α-limit dextrin + α-D-glucopyranose 1-phosphate
Long-linear-glucans + phosphate => Long-linear-glucans + α-D-glucopyranose 1-phosphate
Soluble-Heteroglycans + phosphate => Soluble-Heteroglycans + α-D-glucopyranose 1-phosphate
Linear-Malto-Oligosaccharides + phosphate => α-D-glucopyranose 1-phosphate + Linear-Malto-Oligosaccharides
Maltodextrins + phosphate => Maltodextrins + α-D-glucopyranose 1-phosphate

Metabolites
1,4-alpha-D-glucan; Dextrin; Glucose 1-phosphate; Glycogen; Inorganic phosphate; Phosphate

Gene Ontology
Function: binding; catalytic activity; cofactor binding; phosphorylase activity; pyridoxal phosphate binding; transferase activity; transferase activity, transferring glycosyl groups; transferase activity, transferring hexosyl groups
Process: carbohydrate metabolic process; metabolic process; primary metabolic process